Relations of Homo sapiens EGFR in PhosphoSitePlus, through Pathway Commons

EGFR changes the state of CALM1 [PMID 8639568, 15866726, 19341767, 22659450, 22673903, 25830911]; CALM2 [PMID 8639568, 15866726, 19341767, 22659450, 22673903, 25830911]; CALM3 [PMID 8639568, 15866726, 19341767, 22659450, 22673903, 25830911]; GAB1 [PMID 1374684, 1381348, 2466336, 2833705, 7543144, 7624799 and 183 more]; PCNA [PMID 17115032, 22692198, 23312004, 25825764, 25907674, 28102297 and 1 more]; PLCG1 [PMID 1374684, 1381348, 1656221, 1672440, 1689311, 1730638 and 249 more]; PPP2CA [PMID 1325671, 10978272, 12921784, 12932319, 16286244, 16387841 and 41 more]; PTK2 [PMID 10806474, 15090535, 16239258, 16835357, 19369195, 19625624 and 9 more]; PTPN1 [PMID 7693694, 8999839, 9355745, 9624118, 11297536, 11864611 and 5 more]; SHC1 [PMID 1374684, 1381348, 1623525, 2466336, 2833705, 7535773 and 150 more]; VAV2 [PMID 1374684, 1381348, 2466336, 2833705, 7543144, 7624799 and 138 more].
EGFR controls phosphorylation of ABCA1 [PMID 12196520, 26494466]; AGO2 [PMID 21071408, 23636329, 25036361, 25175024, 26443379, 31981897 and 1 more]; ANXA1 [PMID 2457390, 16052208, 18180459, 20007894, 20190765, 20562096 and 8 more]; ASAP3 [PMID 23776207]; ATM [PMID 25601159]; BECN1 [PMID 24034250, 27994061, 29610308]; CALM1 [PMID 8639568, 15866726, 22659450, 22673903, 25830911]; CALM2 [PMID 8639568, 15866726, 22659450, 22673903, 25830911]; CALM3 [PMID 8639568, 15866726, 22659450, 22673903, 25830911]; CCDC50 [PMID 17016520, 17389395, 18180459, 19059208, 20007894, 20562096 and 4 more]; CCDC88A [PMID 18180459, 19901323, 20007894, 20562096, 20736484, 21403953 and 14 more]; CCDC88C [PMID 29487190]; CTNNB1 [PMID 7962096, 8081883, 12740122, 14517306, 15371335, 16952352 and 25 more]; EPB41 [PMID 1647028, 25159151]; ESR1 [PMID 7476978, 7491495, 8308015, 9528769, 10428798, 10949034 and 81 more]; EZR [PMID 1382070, 9230083, 10377409, 12560083, 14504278, 15197272 and 18 more]; GAB1 [PMID 9658397, 9890893, 10978177, 11323411, 11779868, 15574420 and 61 more]; GNAI1 [PMID 33139573]; GPRC5A [PMID 15951569, 17016520, 17389395, 18083107, 18180459, 18452278 and 23 more]; GSTP1 [PMID 16946300, 17360941, 18180459, 19254954, 19534553, 20190765 and 13 more]; HDAC1 [PMID 25814448, 33976119]; HDAC6 [PMID 20029029]; HIP1 [PMID 23836884]; IKBKE [PMID 27287717]; KCND3 [PMID 22198508].
EGFR controls phosphorylation of KCNJ4 [PMID 21486282]; KCNN1 [PMID 23496660]; LRRK1 [PMID 22337768, 36744428]; LYN [PMID 18691976, 19369195, 21253578, 22115753, 22322096, 23312004 and 5 more]; MYL12A [PMID 21253578, 21552520, 25814448, 32502416]; NIBAN2 [PMID 24782546, 26721396]; PCNA [PMID 17115032, 22692198, 23312004, 25825764, 28102297, 37205694]; PDP1 [PMID 24486017, 24962578]; PELI1 [PMID 36841821]; PFKP [PMID 29677490, 32195176, 36435833]; PKM [PMID 16493040, 17646646, 18180459, 19690332, 20090780, 21552520 and 15 more]; PLCG1 [PMID 1730638, 7926042, 8657103, 11839772, 12029091, 12601080 and 98 more]; PLD2 [PMID 9837959, 11459228, 19715678, 20176813, 20647543]; PPARD [PMID 32439863]; PPARG [PMID 26718225]; PPP2CA [PMID 1325671, 10978272, 12921784, 16286244, 16387841, 17303700 and 40 more]; PRKDC [PMID 12186630, 12231622, 15507430, 15677476, 15758953, 16565220 and 32 more]; PTK2 [PMID 19369195, 20071362, 20802513, 23716717, 25159151]; PTPN1 [PMID 7693694, 8999839, 9355745, 20562096, 25814448]; RGS16 [PMID 11602604, 12588871]; SCD [PMID 25159151, 25814448, 28724430]; SHC1 [PMID 1623525, 9121430, 9388490, 9566877, 9710204, 9741627 and 12 more]; SHC3 [PMID 11791173, 15110798, 16126371]; SOX2 [PMID 31823521]; SPRED1 [PMID 25159151, 32697994].
EGFR controls phosphorylation of SQSTM1 [PMID 20562096, 31931029]; STING1 [PMID 31527250, 32926474, 34933455, 37036972]; TLR3 [PMID 22810896]; TRIP13 [PMID 15592455, 25171405, 32860853, 34111559]; USP8 [PMID 21983960, 23911959, 25884760, 29472535]; VAV2 [PMID 10618391, 12454019, 17016520, 17389395, 18180459, 20190765 and 6 more].
EGFR has its phosphorylation controlled by ABL1 [PMID 1314835, 1537335, 2022651, 2022652, 3263271, 7506413 and 234 more]; AKT1 [PMID 21487020]; AKT2 [PMID 21487020]; CDK1 [PMID 8360196, 15901825, 16799092, 17523611, 18691976, 19531499 and 2 more]; MAPK1 [PMID 1939237, 2115882, 2543683, 3138233, 7505275, 7805884 and 54 more]; MAPK11 [PMID 18669648, 18691976, 19531499, 21080693, 21712546, 22617229 and 5 more]; MAPK14 [PMID 1939237, 2115882, 2543683, 3138233, 7505275, 7805884 and 55 more]; MAPK3 [PMID 1939237, 2115882, 2543683, 3138233, 7505275, 7805884 and 54 more]; PKN1 [PMID 1556153, 1860884, 2984676, 2987962, 3379075, 6090944 and 14 more]; PKN3 [PMID 1556153, 1860884, 2984676, 2987962, 3379075, 6090944 and 14 more]; PRKAA1 [PMID 26143491]; PRKCA [PMID 1556153, 1860884, 2984676, 2987962, 3379075, 6090944 and 14 more]; PRKCD [PMID 1556153, 1860884, 2984676, 2987962, 3379075, 6090944 and 14 more]; PRKCE [PMID 1556153, 1860884, 2984676, 2987962, 3379075, 6090944 and 14 more]; PRKG2 [PMID 1939237, 2115882, 2543683, 3138233, 7505275, 7805884 and 55 more]; SRC [PMID 1314835, 1537335, 1688559, 2022651, 2022652, 2543678 and 259 more].
EGFR has its state changed by SRC [PMID 1314835, 1537335, 1688559, 2022651, 2022652, 2543678 and 261 more].